Automatic matches of the figure's words to Homo sapiens gene names (unchecked): NOTCH2, NRARP, KDR, FLT4, NOTCH1, NOTCH4, NOTCH3, THSD7A

Caption: Proposed molecular mechanism of Thsd7a on tip and stalk. Our data suggest that Thsd7a could down-regulate notch expression to affect tip and stalk cell communication. Moreover, the down-regulation of vegfr2/3 on tip cell results in the loss of guidance cues and growth path disorientation and the down-regulation of nrarp leads to decreased endothelial cell proliferation and irregular vessel patterning. Taken together, this model might explain why Thsd7a knockdown results in the hyper-branching of angiogenic sprout
Paper: Motor neuron-derived Thsd7a is essential for zebrafish vascular development via the Notch-dll4 signaling pathway. Lawrence Yu-Min Liu, et al. J Biomed Sci. 2016;23:59. PMC4971630, F7
Pathway figure: Proposed molecular mechanism of Thsd7a on tip and stalk
